Deoxy-TMP (cpd29986) in ModelSEED biochemistry

Formed in:
- 5-10-Methylenetetrahydrofolate + Deoxy-UMP <=> Dihydrofolate + Deoxy-TMP (rxn34042, EC 2.1.1.45)
Consumed in:
- ATP + Deoxy-TMP <=> ADP + dTDP (rxn34043, EC 2.7.4.9)